Organism: Mycobacterium ulcerans (strain Agy99)

Sub-pathway: succinate from 2-oxoglutarate (transferase route)
Step 1 of 2: Multifunctional 2-oxoglutarate metabolism enzyme, gene kgd (MUL_4500), UniProt A0PVU7, EC 2.2.1.5, 4.1.1.71, 1.2.4.2, 2.3.1.61
  glyoxylate + 2-oxoglutarate + H(+) = 2-hydroxy-3-oxoadipate + CO2 [RHEA:14341]
  2-oxoglutarate + H(+) = succinate semialdehyde + CO2 [RHEA:10524]
  N(6)-[(R)-lipoyl]-L-lysyl-[protein] + 2-oxoglutarate + H(+) = N(6)-[(R)-S(8)-succinyldihydrolipoyl]-L-lysyl-[protein] + CO2 [RHEA:12188]
  N(6)-[(R)-dihydrolipoyl]-L-lysyl-[protein] + succinyl-CoA = N(6)-[(R)-S(8)-succinyldihydrolipoyl]-L-lysyl-[protein] + CoA [RHEA:15213]
  Cofactors: Mg(2+), thiamine diphosphate
  Regulation: Alpha-ketoglutarate dehydrogenase and decarboxylase activities are inhibited by unphosphorylated GarA, and allosterically activated by acetyl-CoA, the main substrate of the TCA cycle.
  Function: Shows three enzymatic activities that share a first common step, the attack of thiamine-PP on 2-oxoglutarate (alpha-ketoglutarate, KG), leading to the formation of an enamine-thiamine-PP intermediate upon decarboxylation. Thus, displays KGD activity, catalyzing the decarboxylation from five-carbon 2-oxoglutarate to four-carbon succinate semialdehyde (SSA). Also catalyzes C-C bond formation between the activated aldehyde formed after decarboxylation of alpha-ketoglutarate and the carbonyl of glyoxylate (GLX), to yield 2-hydroxy-3-oxoadipate (HOA), which spontaneously decarboxylates to form 5-hydroxylevulinate (HLA). And is also a component of the 2-oxoglutarate dehydrogenase (ODH) complex, that catalyzes the overall conversion of 2-oxoglutarate to succinyl-CoA and CO(2). The KG decarboxylase and KG dehydrogenase reactions provide two alternative, tightly regulated, pathways connecting the oxidative and reductive branches of the TCA cycle (By similarity).

Sub-pathway: succinyl-CoA from 2-oxoglutarate (dehydrogenase route)
Step 1 of 1: Multifunctional 2-oxoglutarate metabolism enzyme, gene kgd (MUL_4500), UniProt A0PVU7, EC 2.2.1.5, 4.1.1.71, 1.2.4.2, 2.3.1.61
  glyoxylate + 2-oxoglutarate + H(+) = 2-hydroxy-3-oxoadipate + CO2 [RHEA:14341]
  2-oxoglutarate + H(+) = succinate semialdehyde + CO2 [RHEA:10524]
  N(6)-[(R)-lipoyl]-L-lysyl-[protein] + 2-oxoglutarate + H(+) = N(6)-[(R)-S(8)-succinyldihydrolipoyl]-L-lysyl-[protein] + CO2 [RHEA:12188]
  N(6)-[(R)-dihydrolipoyl]-L-lysyl-[protein] + succinyl-CoA = N(6)-[(R)-S(8)-succinyldihydrolipoyl]-L-lysyl-[protein] + CoA [RHEA:15213]
  Cofactors: Mg(2+), thiamine diphosphate
  Regulation: Alpha-ketoglutarate dehydrogenase and decarboxylase activities are inhibited by unphosphorylated GarA, and allosterically activated by acetyl-CoA, the main substrate of the TCA cycle.

Sub-pathway: succinate from succinyl-CoA (ligase route)
Step 1 of 1: Succinate--CoA ligase [ADP-forming] subunit beta, gene sucC (MUL_4720), UniProt A0PWD1, EC 6.2.1.5
  succinyl-CoA + ADP + phosphate => succinate + ATP + CoA [RHEA:17661]
  succinyl-CoA + GDP + phosphate => GTP + succinate + CoA [RHEA:22120]
  Cofactors: Mg(2+)
  Function: Succinyl-CoA synthetase functions in the citric acid cycle (TCA), coupling the hydrolysis of succinyl-CoA to the synthesis of either ATP or GTP and thus represents the only step of substrate-level phosphorylation in the TCA. The beta subunit provides nucleotide specificity of the enzyme and binds the substrate succinate, while the binding sites for coenzyme A and phosphate are found in the alpha subunit.
  Evidence for the pathway: by sequence model

Pathway: tricarboxylic acid cycle (carbohydrate metabolism) in Mycobacterium ulcerans (strain Agy99).
